Ddx3x: innate immunity interactions
Curated in InnateDB. Organism: Mus musculus.

- Ddx3x interacts with Ifnb1 (physical association; Ifnb1 dna). chromatin immunoprecipitation assays, macrophage, ascites, PMID 18583960
- Ddx3x interacts with Tbk1 (physical association). tandem affinity purification, macrophage, ascites, PMID 18583960
- Eed interacts with Ddx3x (physical association). coimmunoprecipitation, stem cell, embryo, PMID 24457600; affinity chromatography technology, PMID 24457600
- IFNB1 interacts with Ddx3x (physical association; IFNB1 dna). pull down, macrophage, ascites, PMID 18583960